# LPCAT1
Organism: Homo sapiens
Identifier: Q8NF37
Protein name: Lysophosphatidylcholine acyltransferase 1

Regulation collected from pathway and interaction resources:
- BTRC+CUL1+SKP1 complex inhibits LPCAT1 [SIGNOR; PMID 21068446]
- Signalling regulators without a cited paper, each activates LPCAT1: PRKD2 [Wang]
- AR (Androgen receptor) regulates transcription of LPCAT1 [HTRIdb; PMID 20610535]
- E2F4 (Transcription factor E2F4) regulates transcription of LPCAT1 [HTRIdb; PMID 17531812]
- MYC (Myc proto-oncogene protein) regulates transcription of LPCAT1 [HTRIdb; PMID 18414489]
- ZNF263 (Zinc finger protein 263) regulates transcription of LPCAT1 [PAZAR, ReMap, DoRothEA confidence B; PMID 19887448]
- Polyubiquitination at Lys221 by SKP1 [SIGNOR; PMID 21068446]; BTRC [SIGNOR; PMID 21068446]; CUL1 [SIGNOR; PMID 21068446]

Intercellular roles and location: intracellular, plasma membrane, transmembrane, transmembrane predicted